CLEC17A (Homo sapiens): relations recorded in Comparative Toxicogenomics Database

CLEC17A is affected by aflatoxin B1 [PMID 30157460]; benzo[a]pyrene [PMID 27901495]; valproic acid [PMID 29154799].